Organism: Streptococcus pneumoniae serotype 2 (strain D39 / NCTC 7466)

Sub-pathway: riboflavin from 2-hydroxy-3-oxobutyl phosphate and 5-amino-6-(D-ribitylamino)uracil
Step 1 of 2: 6,7-dimethyl-8-ribityllumazine synthase, gene ribH (SPD_0166), UniProt Q04MR3, EC 2.5.1.78
  (2S)-2-hydroxy-3-oxobutyl phosphate + 5-amino-6-(D-ribitylamino)uracil = 6,7-dimethyl-8-(1-D-ribityl)lumazine + phosphate + 2 H2O + H(+) [RHEA:26152]
  Function: Catalyzes the formation of 6,7-dimethyl-8-ribityllumazine by condensation of 5-amino-6-(D-ribitylamino)uracil with 3,4-dihydroxy-2-butanone 4-phosphate. This is the penultimate step in the biosynthesis of riboflavin.
  Evidence for the pathway: by sequence model

Pathway: riboflavin biosynthesis (cofactor biosynthesis) in Streptococcus pneumoniae serotype 2 (strain D39 / NCTC 7466).
